One lipid class (a kind of ganglioside GalNAc-GD1a), from SwissLipids.
SMILES: [C@@]1(O[C@H]2[C@H]([C@H](O[C@H]([C@@H]2O)O[C@@H]3[C@H](O[C@@H](OC[C@@H]([C@@H](CCCCCCCCCCCCCCC)O)NC(=O)*)[C@@H]([C@H]3O)O)CO)CO)O[C@H]4[C@@H]([C@H]([C@@H](O)[C@H](O4)CO)O[C@@H]5O[C@@H]([C@@H]([C@@H]([C@H]5O)O[C@]6(O[C@]([C@@H]([C@H](C6)O)NC(C)=O)([C@@H]([C@@H](CO)O)O)[H])C([O-])=O)O[C@H]7[C@@H]([C@H]([C@@H](O)[C@H](O7)CO)O)NC(C)=O)CO)NC(C)=O)(O[C@]([C@H](NC(=O)C)[C@H](C1)O)([C@@H]([C@H](O)CO)O)[H])C([O-])=O

The entry described above is Ganglioside GalNAc-GD1a(d18:0).